Spermine
Homo sapiens, Comparative Toxicogenomics Database, MeSH D013096

Spermine binds to protein:
- ADRB1, ADRB2 (PMID 20885010)

Spermine results in increased activity of protein:
- MAPK8, NOS2 (PMID 20121705)

Spermine results in decreased expression of protein:
- BCL2 (PMID 16151648)

Spermine affects the localization of protein:
- DIABLO (PMID 16151648)

Interactions in context:
- 2-aminoethoxydiphenyl borate inhibits the reaction [Spermine binds to and results in increased activity of CASR protein] (PMID 17041782)
- Lanthanum inhibits the reaction [Spermine binds to and results in increased activity of CASR protein] (PMID 17041782)
- Spermine binds to and results in increased activity of CASR protein (PMID 17041782)
- [Spermine binds to and results in increased activity of CASR protein] which results in increased uptake of Calcium (PMID 17041782)
- Acetylcysteine inhibits the reaction [Spermine results in increased activity of MAPK8 protein] (PMID 20121705)
- Selenomethionine inhibits the reaction [Spermine results in increased activity of MAPK8 protein] (PMID 20121705)
- Heparin inhibits the reaction [[Spermine binds to TEMPO] inhibits the reaction [MPO protein results in increased chemical synthesis of Hypochlorous Acid]] (PMID 34085520)
- [Spermine binds to TEMPO] inhibits the reaction [MPO protein results in increased chemical synthesis of Hypochlorous Acid] (PMID 34085520)
- [Spermine binds to TEMPO] inhibits the reaction [MPO protein results in increased degradation of Hydrogen Peroxide] (PMID 34085520)
- [Spermine binds to TEMPO] inhibits the reaction [MPO protein results in increased oxidation of Nitric Oxide] (PMID 34085520)
- Selenomethionine inhibits the reaction [Spermine results in increased activity of NOS2 protein] (PMID 20121705)
- SMOX protein results in increased oxidation of Spermine (PMID 23707493)
- [SMOX protein results in increased oxidation of Spermine] which results in increased abundance of Spermidine (PMID 23707493)

Effects on cell and tissue processes:
- Spermine results in decreased apoptotic DNA fragmentation, in HL-60 Cells (PMID 7858500)
- Acetylcysteine inhibits the reaction [Spermine results in increased apoptotic process], in Blood, Leukocytes, Mononuclear, Cells, Cultured (PMID 16151648)
- pimagedine inhibits the reaction [Spermine results in increased apoptotic process], in Blood, Leukocytes, Mononuclear, Cells, Cultured (PMID 16151648)
- Spermine results in increased apoptotic process, in Blood, Leukocytes, Mononuclear, Cells, Cultured (PMID 16151648)
- Spermine results in increased apoptotic process, in Hematopoietic Stem Cells, Cell Line, Tumor (PMID 16151648)
- Spermine inhibits the reaction [Lead results in decreased calcium import into the mitochondrion], in Neurons, Cell Line, Tumor (PMID 24881885)
- Spermine results in decreased cell cycle, in HL-60 Cells (PMID 8649191)
- Dizocilpine Maleate inhibits the reaction [Spermine results in increased cell death], in Cerebral Cortex, Neurons, Cells, Cultured (PMID 17941054)
- ifenprodil inhibits the reaction [Spermine results in increased cell death], in Cerebral Cortex, Neurons, Cells, Cultured (PMID 17941054)
- Spermine results in increased cell death, in Cerebral Cortex, Neurons, Cells, Cultured (PMID 17941054)
- Spermine results in decreased cell population proliferation, in HL-60 Cells (PMID 8649191)
- Spermine results in increased cell population proliferation, in Skin, Epithelial Cells, Cells, Cultured (PMID 7271315)
- Spermine inhibits the reaction [Lead affects glutathione metabolic process], in Neurons, Cell Line, Tumor (PMID 24881885)
- Spermine inhibits the reaction [[Lead affects glutathione metabolic process] which results in decreased abundance of Glutathione], in Neurons, Cell Line, Tumor (PMID 24881885)
- Spermine inhibits the reaction [Docosahexaenoic Acids results in increased membrane lipid catabolic process], in Mammary Glands, Human, Cell Line, Tumor (PMID 7698423)
- [bisphenol F affects metabolic process] which affects the abundance of Spermine, in Colon (PMID 34774955)
- Spermine inhibits the reaction [Lead results in increased positive regulation of reactive oxygen species biosynthetic process], in Neurons, Cell Line, Tumor (PMID 24881885)
- [Spermine binds to TEMPO] inhibits the reaction [MPO protein results in increased reactive nitrogen species metabolic process], in Cell-Free System (PMID 34085520)
- [Spermine binds to TEMPO] inhibits the reaction [[MPO protein results in increased reactive nitrogen species metabolic process] which results in increased abundance of 3-nitrotyrosine], in Cell-Free System (PMID 34085520)
- Spermine results in decreased regulation of mitochondrial membrane potential, in Blood, Lymphocytes, Cells, Cultured (PMID 16151648)
- Spermine results in increased response to oxidative stress, in Blood, Leukocytes, Mononuclear, Cells, Cultured (PMID 16151648)
